Pathway figure: Adiponectin signal transduction [118]
Paper: Cellular Senescence and Extracellular Vesicles in the Pathogenesis and Treatment of Obesity—A Narrative Review. Yicong Liang, et al. Int J Mol Sci. 2024 Jul;25(14). PMC11276987, F7
Automatic matches of the figure's words to Homo sapiens gene names (unchecked): ADIPOR1, ADIPOR2, APPL1, PTEN

Caption: Schematic representation of adiponectin signal transduction [118]. Implicating crosstalk with the insulin signaling pathway: insulin and adiponectin interact with their respective receptors, which trigger a cascade of signaling events. Insulin actions are mainly carried out by PI3K/AKT pathway, resulting in increased protein synthesis, lipogenesis, glucose uptake and utilization, glycogen synthesis, and reduced lipolysis and gluconeogenesis. Interaction of adiponectin with its receptors (Adipo R1 and R2) results in the activation of multiple signaling pathways, including IRS1/2, AMPK, and p38 MAPK. Activation of IRS1/2 by adiponectin signaling is a major mechanism by which adiponectin sensitizes insulin action in insulin-responsive tissues. Adiponectin drastically increases the expression and activity of PPARα, which upregulates acetyl-CoA oxidase (ACO), CPT1, and uncoupling proteins (UCPs), promoting FAO and energy expenditure. Reproduced from Achari et al. (2017) [118]
